STK11 (Homo sapiens): relations recorded in Comparative Toxicogenomics Database
This database curates links between chemicals and genes. Its gene-to-gene pairs are inferred by rule, often only because both genes are linked to the same chemical, so the cited papers may not show a direct effect.

STK11 catalyses a step that precedes the step catalysed by ABCC4 [PMID 16156793, 21145922].
STK11 changes the state of MAP1LC3B [PMID 36843289]; NOS2 [PMID 21145922]; PARP1 [PMID 24045185, 36843289]; PPARGC1A [PMID 34216621]; PRKAA2 [PMID 8779952, 11018120, 11797013, 12391032, 12413941, 14511394 and 144 more]; PTK2 [PMID 24045185]; RPS6KB1 [PMID 34216621]; RPTOR.
STK11 controls expression of BCL2 [PMID 36843289]; CDK4; CDKN1A; MAP1LC3B [PMID 21191146]; MYC [PMID 19369417, 24045185]; PKM [PMID 34216621].
STK11 controls production of 3',5'-cyclic GMP [PMID 21145922].
STK11 has its expression controlled by TP53 [PMID 19946333].
STK11 has its state changed by SLC31A1 [PMID 21191146, 25594011]; TGFB1.
STK11 is affected by 10058-F4 [PMID 24793789]; 2-deoxy-D-glucose [PMID 23041229]; 3-aminobenzamide [PMID 19620254]; 3-bromopyruvic acid [PMID 24307199]; 3-chloropropane-1,2-diol [PMID 35149085]; 5-methyltetrahydrofolic acid [PMID 26400185]; AICA ribonucleotide [PMID 27688165]; Arsenic [PMID 25304211]; FR900359 [PMID 37730182]; Gastrodin [PMID 26634892]; N-[2-(4-bromocinnamylamino)ethyl]isoquinoline-5-sulfonamide [PMID 26400185]; N-benzyloxycarbonyl-L-leucyl-L-leucyl-L-leucinal [PMID 24793789]; Resveratrol [PMID 18482975, 19289642, 19620254, 23680031, 25849131, 26443543 and 1 more]; Selenium [PMID 19244175]; aflatoxin B1 [PMID 30157460]; aristolochic acid A [PMID 33212167]; bafilomycin A1 [PMID 37481222]; benzo[a]pyrene [PMID 30157460]; beta-ionone [PMID 36843289]; bisphenol A [PMID 31601247]; bortezomib [PMID 37481222]; cisplatin [PMID 21191146, 27392435]; deoxypodophyllotoxin [PMID 30148990]; diosgenin [PMID 35149085]; dorsomorphin [PMID 22062806, 26400185].
STK11 is affected by fenofibrate [PMID 25545733]; fulvestrant [PMID 31601247]; geldanamycin [PMID 37481222]; ginsenoside Re [PMID 21971952]; ginsenoside Rg2 [PMID 22062806]; hexadecanoic acid [PMID 26400185]; histamine [PMID 21145922]; ionomycin [PMID 33124469]; lactacystin [PMID 21191146]; lonidamine [PMID 23041229]; metformin [PMID 37481222]; orotic acid [PMID 22863860]; ozone [PMID 35430440]; pioglitazone [PMID 32589349]; pterostilbene [PMID 26443543]; rubimaillin [PMID 23466342]; sertraline [PMID 33124469]; thymoquinone [PMID 27688165]; valproic acid [PMID 29154799].
STK11 is in a complex with ADRM1; SIRT1; UCHL5.